IL-17A on osteoblasts
Interleukin-17A Interweaves the Skeletal and Immune Systems. Mengjia Tang, et al. Front Immunol. 2020;11:625034. PMC7890031, F2

Effects of IL-17A on osteoblasts. ①IL−17A promotes MC3T3-E1 to differentiate into osteoblasts by activating the PI3K-AKT signaling pathways, whereas another study indicated that IL-17A inhibited osteoblastic differentiation of MC3T3-E1. ② IL-17A upregulates Runx2 and osterix expression to promote mice calvarial osteoblast to differentiate into mature osteoblast, whereas downregulates Runx2 and osterix expression to inhibit rat calvarial osteoblast to differentiate into mature osteoblast. ③ IL-17A promotes the secrete of IL‐6 and IL‐1β to activate the AKT, STAT3, and ERK1/2 pathways and promotes osteoblastic differentiation of bone marrow mesenchymal stem cells (BM-MSCs), whereas IL-17A inhibits osteoblastic differentiation through inhibiting the Wnt signaling pathway.④ IL-17A promotes human BM-MSCs (hBM-MSCs) to differentiate into osteoblasts by upregulating Runx2 expression. IL-17A with bone morphogenetic protein-2 (BMP-2) or with tumor necrosis factor (TNF)-α synergistically enhance osteogenic differentiation. However, IL-17A inhibits osteoblastic differentiation of hBM-MSCs by inhibiting the Wnt signaling pathway. ⑤ IL-17A promotes bone-derived cells to differentiate into osteoblasts by activating the JAK2-STAT3 signaling pathways.

Text mining of the figure suggests these Homo sapiens genes: RUNX2, MICE, IL1B, STAT3, BMP2
